lycopaoctaene synthase
EC 2.5.1.148
Class: Transferases > Transferring alkyl or aryl groups, other than methyl groups > Transferring alkyl or aryl groups, other than methyl groups (only sub-subclass identified to date)
Systematic name: geranylgeranyl-diphosphate:geranylgeranyl diphosphate geranylgeranyltransferase
Also called: LOS (gene name)

[Reaction]
  2 geranylgeranyl diphosphate + NADPH + H+ = lycopaoctaene + 2 diphosphate + NADP+ (overall reaction)
  (1a) 2 geranylgeranyl diphosphate = diphosphate + prephytoene diphosphate
  (1b) prephytoene diphosphate + NADPH + H+ = lycopaoctaene + diphosphate + NADP+

[Reactions in KEGG]
  2 Geranylgeranyl diphosphate + NADPH + H+ <=> Lycopaoctaene + 2 Diphosphate + NADP+ (R12281)
  2 Geranylgeranyl diphosphate <=> Diphosphate + Prephytoene diphosphate (R02065)
  Prephytoene diphosphate + NADPH + H+ <=> Lycopaoctaene + Diphosphate + NADP+ (R12280)

[Substrates]
  geranylgeranyl diphosphate; NADPH; H+; prephytoene diphosphate

[Products]
  lycopaoctaene; diphosphate; NADP+; prephytoene diphosphate

[Comment]
  The enzyme, characterized from the green microalga Botryococcus braunii race L, in involved in biosynthesis of (14E,18E)-lycopadiene. In vitro, the enzyme can accept (2E,6E)-farnesyl diphosphate and phytyl diphosphate as substrates, and is also able to catalyse the condensation of two different substrate molecules, forming chimeric products. However, the use of these alternative substrates is not significant in vivo.

[Orthologs]
  lycopaoctaene synthase (LOS, K23152)

[History]
  EC 2.5.1.148 created 2018

[References]
  Thapa HR et al. A squalene synthase-like enzyme initiates production of tetraterpenoid hydrocarbons in Botryococcus braunii Race L. Nat Commun 7:11198 (2016) PMID:27050299
  Thapa HR et al. Tetraterpene Synthase Substrate and Product Specificity in the Green Microalga Botryococcus braunii Race L. ACS Chem Biol 12:2408-2416 (2017) PMID:28813599
